Regulator: BMP15
Type: protein
Organism: Homo sapiens
Identifier: O95972
Protein name: Bone morphogenetic protein 15

Targets:
BMP15 up-regulates BMPR1A/1B/2 (complex) by binding. PMID 16446785
BMP15 up-regulates BMPR2 by binding; target in BMPR1A/1B/2. PMID 16446785